Acvr1
Mus musculus, iPTMnet

Note: the organism is that of the substrates

Substrates (phosphorylation sites) (1):
- Smad1 (SMAD family member 1): S463 (SIGNOR); PMID 9748228
